delta-hexachlorocyclohexane
Mus musculus, Comparative Toxicogenomics Database, MeSH C086916

Delta-hexachlorocyclohexane results in increased activity of protein:
- Casp3 (PMID 19818741)

Delta-hexachlorocyclohexane results in decreased activity of protein:
- Cdipt (PMID 2579070)

Delta-hexachlorocyclohexane results in decreased expression of mRNA:
- Hsd3b1 (PMID 10993823)

Interactions in context:
- delta-hexachlorocyclohexane inhibits the reaction [CDIPT protein results in increased chemical synthesis of Cytidine Diphosphate Diglycerides] (PMID 2579070)
- [delta-hexachlorocyclohexane results in decreased activity of CDIPT protein] which results in decreased abundance of Cytidine Monophosphate (PMID 2579070)
- delta-hexachlorocyclohexane inhibits the reaction [Bucladesine results in increased expression of STAR mRNA] (PMID 10993823)
- delta-hexachlorocyclohexane inhibits the reaction [Bucladesine results in increased expression of STAR protein] (PMID 10993823)
